Reaction: UDP-D-glucose + D-Fructose 6-phosphate <-> UDP + Sucrose 6-phosphate (SABIO-RK)

Saccharum officinarum: sucrose-phosphate synthase (EC 2.4.1.14). Source: Analysis of sucrose accumulation in the sugar cane culm on the basis of in vitro kinetic data (PMID 11513743).
  D-Fructose 6-phosphate + UDP-D-glucose => Sucrose 6-phosphate + UDP; tissue stem; inhibited by Phosphate; rate law reversible ordered Bi; Ki(UDP-D-glucose) 0.0014 M, concentration(Sucrose 6-phosphate) 0.001 M, Ki(Phosphate) 0.003 M, Km(UDP-D-glucose) 0.0018 M, Keq 10, Vmax 3.333e-06 M s^-1, Ki(Sucrose 6-phosphate) 7e-05 M, Ki(D-Fructose 6-phosphate) 0.0004 M, concentration(UDP) 0.0002 M, concentration(Phosphate) 0.0051 M, volume 1 l, Vmax 6.317e-06 M s^-1, Km(UDP) 0.0003 M, Km(Sucrose 6-phosphate) 0.0001 M, concentration(D-Fructose 6-phosphate) 0.001 M, Km(D-Fructose 6-phosphate) 0.0006 M